Pathway figure: Cilostazol Alleviates NLRP3 Inflammasome–Induced Allodynia/Hyperalgesia in Murine Cerebral Cortex Following Transient Ischemia: Focus on TRPA1/Glutamate and Akt/Dopamine/BDNF/Nrf2 Trajectories
Paper: Cilostazol Alleviates NLRP3 Inflammasome–Induced Allodynia/Hyperalgesia in Murine Cerebral Cortex Following Transient Ischemia: Focus on TRPA1/Glutamate and Akt/Dopamine/BDNF/Nrf2 Trajectories. Omnia S. Zaki, et al. Mol Neurobiol. 2022;59(12):7194-7211. PMC9616778, F8
Candidate Homo sapiens genes, from OCR of the figure and alias matching: TRPA1, NLRP3, GFAP, SIRT1, BDNF
Candidate Mus musculus genes, from OCR of the figure and alias matching: Trpa1, Nlrp3, da, Gfap, Sirt1, Acc, Bdnf

Caption: CLZ mitigates global cerebral I/R–mediated neuropathy both allodynia and hyperalgesia via deactivating the NLRP3 inflammasome. This is achieved by inhibiting both TRPA1 and glutamate signals with the activation of the neuronal Akt survival pathway linked to dopamine and BDNF, besides enhancing the Nrf2 axis. Akt, serine/threonine protein kinase B; ASC, apoptosis-associated speck-like protein; BDNF, brain-derived neurotrophic factor; Casp-1, caspase-1; CLZ, cilostazol; CREB, cAMP response element-binding protein; FOXO3a, forkhead box O3a; Glu, glutamate; GSH, glutathione; IL-1β, interleukin-1beta; I/R, ischemia/reperfusion; p65 NF-ĸB, nuclear factor kappa B; NLRP3, nucleotide-binding domain-like receptor protein 3; Nrf2, nuclear factor erythroid 2-related factor 2; SIRT-1, Sirtuin-1; TrkB, tropomyosin receptor kinase B; SO, sham operation; 1 []; 2 []; Created with BioRender.com
